MNXR122954: reaction in the MetaNetX namespace

Reaction: malonyl-CoA (MNXM1106093) + O-[2'-(5-phosphoribosyl)-3'-dephospho-CoA]-L-serine residue (MNXM728735) = CoA (MNXM727276) + a malonyl-[holo malonate decarboxylase acyl-carrier protein] (MNXM7505)
Mass and charge balanced.
Compounds:
- malonyl-CoA (MNXM1106093; chebi:57384), C24H33N7O19P3S, charge -5, SMILES CC(C)(COP(=O)([O-])OP(=O)([O-])OC[C@H]1O[C@@H](N2C=NC3=C2N=CN=C3N)[C@H](O)[C@@H]1OP(=O)([O-])[O-])[C@@H](O)C(=O)NCCC(=O)NCCSC(=O)CC(=O)[O-]
- O-[2'-(5-phosphoribosyl)-3'-dephospho-CoA]-L-serine residue (MNXM728735; chebi:82683), C29H44N8O21P3S*2, charge -3, SMILES [*]N[C@@H](COP(=O)([O-])OC[C@H]1O[C@H](O[C@@H]2[C@H](O)[C@@H](COP(=O)([O-])OP(=O)([O-])OCC(C)(C)[C@@H](O)C(=O)NCCC(=O)NCCS)O[C@H]2N2C=NC3=C2N=CN=C3N)[C@H](O)[C@@H]1O)C([*])=O
- CoA (MNXM727276; chebi:57287), C21H32N7O16P3S, charge -4, SMILES CC(C)(COP(=O)([O-])OP(=O)([O-])OC[C@H]1O[C@@H](N2C=NC3=C2N=CN=C3N)[C@H](O)[C@@H]1OP(=O)([O-])[O-])[C@@H](O)C(=O)NCCC(=O)NCCS
- a malonyl-[holo malonate decarboxylase acyl-carrier protein] (MNXM7505; metacycM:Malonate-Decarboxylases-Malonyl-Form), C32H45N8O24P3S*2, charge -4, SMILES [*]N[C@@H](COP(=O)([O-])OC[C@H]1O[C@H](O[C@@H]2[C@H](O)[C@@H](COP(=O)([O-])OP(=O)([O-])OCC(C)(C)[C@@H](O)C(=O)NCCC(=O)NCCSC(=O)CC(=O)[O-])O[C@H]2N2C=NC3=C2N=CN=C3N)[C@H](O)[C@@H]1O)C([*])=O
EC numbers: 2.3.1

The same reaction in each source database:
- MetaCyc RXN-9728: malonyl-CoA + [a holo malonate decarboxylase acyl-carrier-protein] => coenzyme A + a malonyl-[holo malonate decarboxylase acyl-carrier protein]
